SEC7 (SGD:S000002577)
GO-CAM causal activity model. Organism: Saccharomyces cerevisiae S288C.

Annotated activities:
- SEC7 has guanyl-nucleotide exchange factor activity [direct assay: PMID 9539714]
- SEC7 acts in autophagosome assembly [mutant phenotype: PMID 20444982]
- SEC7 acts in intra-Golgi vesicle-mediated transport [mutant phenotype: PMID 3042778]
- SEC7 acts in endoplasmic reticulum to Golgi vesicle-mediated transport [mutant phenotype: PMID 9473503]
Other statements:
- SEC7 (located in Golgi-associated vesicle) [direct assay: PMID 1729652]
- SEC7 (located in cytosol) [direct assay: PMID 1986005]
- SEC7 (located in late endosome) [direct assay: PMID 12006663]
- SEC7 (located in trans-Golgi network) [direct assay: PMID 1986005]